Reaction catalysed:
- N-terminal L-methionyl-[tubulin] + acetyl-CoA = N-terminal N(alpha)-acetyl-L-methionyl-[tubulin] + CoA + H(+)
Rhea reactions: N-terminal L-methionyl-[tubulin] + acetyl-CoA = N-terminal N(alpha)-acetyl-L-methionyl-[tubulin] + CoA + H(+) (RHEA:69607)

Swiss-Prot proteins (3 in 3 organisms):
- Drosophila melanogaster (Fruit fly): Mnat9 (Q9V9V9)
- Homo sapiens (Human): NAT9 (Q9BTE0)
- Mus musculus (Mouse): Nat9 (Q3UG98)

This is EC 2.3.1.308, tubulin N-terminal N-acetyltransferase NAT9.
Other names: microtubule-associated N-acetyltransferase NAT9
Class: Transferases (EC 2.-.-.-) > Acyltransferases (EC 2.3.-.-) > Transferring groups other than amino-acyl groups (EC 2.3.1.-)
Comments:
- The enzyme, characterized from the fruit fly (Drosophila melanogaster), acetylates the N-terminal of both alpha- and beta-tubulin.
- The enzyme acts cotranslationally, and can't act on a preformed tubulin alpha/beta heterodimer.
